# Rlim (ring finger protein, LIM domain interacting)

Organism: Mus musculus
Source: UbiBrowser, known E3 ligase substrates

E3 family: RING

Substrates (5):
- Hdac2 (histone deacetylase 2): PMID 22199232
- Ldb1 (LIM domain binding 1): PMID 22199232
- Ldb2 (LIM domain binding 2): PMID 22199232
- Limk1 (LIM domain kinase 1): PMID 22199232
- Terf1 (telomeric repeat binding factor 1): PMID 22199232
